A KEGG ortholog group

[Reactions catalysed]
  S-Adenosyl-L-methionine + m7G(5')pppR-mRNA <=> S-Adenosyl-L-homocysteine + m7G(5')pppRm-mRNA (R03922)

[Functional classification]
  KEGG Orthology (KO) > Brite Hierarchies > Protein families: genetic information processing > Messenger RNA biogenesis
  Enzymes > 2. Transferases > 2.1  Transferring one-carbon groups > 2.1.1  Methyltransferases > 2.1.1.57  methyltransferase cap1
  Messenger RNA biogenesis > Eukaryotic type > mRNA processing factors > 5' end processing > Capping factors

Name of this ortholog: cap1 methyltransferase
KEGG ortholog K14589
Symbol: CMTR1, FTSJD2, MTR1
EC: 2.1.1.57

[Genes in model organisms]
  Homo sapiens (human): CMTR1
  Mus musculus (house mouse): Cmtr1
  Drosophila melanogaster (fruit fly): Cmtr1
  Caenorhabditis elegans (nematode): cmtr-1
  Rattus norvegicus (rat): Cmtr1
  Danio rerio (zebrafish): cmtr1

[Cross-references]
  GO: 0004483

[References]
  Haline-Vaz T et al. The human interferon-regulated ISG95 protein interacts with RNA polymerase II and shows methyltransferase activity. Biochem Biophys Res Commun 372:719-24 (2008) doi:10.1016/j.bbrc.2008.05.137
  Belanger F et al. Characterization of hMTr1, a human Cap1 2'-O-ribose methyltransferase. J Biol Chem 285:33037-44 (2010) doi:10.1074/jbc.M110.155283
